# HSL2
Organism: Arabidopsis thaliana
Protein name: LRR receptor-like serine/threonine-protein kinase HSL2

Ligands in cell-cell communication lists:
CLV3 (Protein CLAVATA 3): listed by PlantPhoneDB; from STRING
IDA (Protein IDA): listed by PlantPhoneDB; from STRING; from literature
IDL1 (Protein IDA-LIKE 1): listed by PlantPhoneDB; from STRING; from literature
PAP3 (Purple acid phosphatase 3): listed by PlantPhoneDB; from IntAct; from BIOGRID